Relations of Homo sapiens TECPR1 in Comparative Toxicogenomics Database, through Pathway Commons
This database curates links between chemicals and genes. Its gene-to-gene pairs are inferred by rule, often only because both genes are linked to the same chemical, so the cited papers may not show a direct effect.

TECPR1 has its expression controlled by PPARA [PMID 19710929].
TECPR1 is affected by Aflatoxin B2 alpha [PMID 30157460]; N(alpha)-methyl-L-tryptophan [PMID 31054353]; benzo[a]pyrene [PMID 27901495]; bisphenol A [PMID 31601247]; cisplatin [PMID 27392435]; clothianidin [PMID 31626844]; crocidolite asbestos [PMID 29523930]; doxorubicin [PMID 29803840]; ozone [PMID 35430440]; pirinixic acid [PMID 19710929]; sodium arsenite [PMID 34032870]; sunitinib [PMID 31533062].